Compound: Retinol
KEGG compound C00473
Also called: all-trans-Retinol; Vitamin A; Vitamin A1

Properties
Formula: C20H30O
Exact mass: 286.2297
Mol weight: 286.45

Reactions
Retinol + NAD+ <=> Retinal + NADH + H+ (R02124, EC 1.1.1.1, 1.1.1.105)
Acyl-CoA + Retinol <=> CoA + Retinyl ester (R02366, EC 2.3.1.76)
Palmitoyl-CoA + Retinol <=> CoA + Retinyl palmitate (R02367, EC 2.3.1.76)
Retinyl palmitate + H2O <=> Retinol + Hexadecanoic acid (R02368, EC 3.1.1.-)
Retinol <=> 11-cis-Retinol (R02369)
all-trans-13,14-Dihydroretinol + Acceptor <=> Retinol + Reduced acceptor (R07163, EC 1.3.99.23)
Retinol + NADP+ <=> Retinal + NADPH + H+ (R08379, EC 1.1.1.300, 1.1.1.-)
Phosphatidylcholine + Retinol <=> 2-Acyl-sn-glycero-3-phosphocholine + Retinyl ester (R08387, EC 2.3.1.135)
Retinol + 2 Reduced adrenal ferredoxin + 2 H+ + Oxygen <=> all-trans-3,4-Didehydroretinol + 2 Oxidized adrenal ferredoxin + 2 H2O (R11952, EC 1.14.19.53)

Pathways
Retinol metabolism (map00830)
Metabolic pathways (map01100)
Biosynthesis of cofactors (map01240)
Vitamin digestion and absorption (map04977)

Classification
Compounds with biological roles > Vitamins and cofactors > Vitamins > Fat-soluble vitamins
Lipids > PR  Prenol lipids > PR01 Isoprenoids > PR0109 Retinoids

Comment
Same as: D06543

Cross-references
CAS: 68-26-8 11103-57-4
PubChem: 3756
ChEBI: 17336
LIPIDMAPS: LMPR01090001
KNApSAcK: C00031437
PDB-CCD: RTL[PDBj]
J-GLOBAL: J1.417F J203.784J
